Pathway figure: Non-oxidative pathways of glucose metabolism derived from glycolytic intermediates in LVAD-induced cardiac recovery
Paper: The Role of Non-Glycolytic Glucose Metabolism in Myocardial Recovery upon Mechanical Unloading and Circulatory Support in Chronic Heart Failure. Rachit Badolia, et al. Circulation. ;142(3):259-274. PMC7380956, F7

Caption: The cardiac recovery in responders following LVAD-induced mechanical unloading correlates with an increased flux of glucose into accessory pathways such as pentose phosphate pathway and one-carbon metabolism for generation of biomolecules for repair, improving extracellular matrix integrity via α-dystroglycan glycosylation and via generation of NADPH, which is predominantly used for biosynthesis and less likely for reducing reactive oxygen species (ROS). Also, reduced flux into polyol pathway and hexosamine biosynthetic pathway appears to be beneficial.
